MTM1 (Homo sapiens): relations recorded in KEGG
The pairs below are inferred automatically from reactions and complexes. Any citations are for those, not for the pair itself.

MTM1 catalyses a step that follows the step catalysed by MBOAT7.
MTM1 catalyses a step that precedes the step catalysed by PIKFYVE [PMID 10419465, 11733541, 12270933, 12890864, 14660569, 14722070 and 3 more].